Relations of Homo sapiens MYH10 in Comparative Toxicogenomics Database, through Pathway Commons
This database curates links between chemicals and genes. Its gene-to-gene pairs are inferred by rule, often only because both genes are linked to the same chemical, so the cited papers may not show a direct effect.

MYH10 has its expression controlled by ESR1 [PMID 20884965]; PPARA [PMID 19710929].
MYH10 has its state changed by ADIPOQ [PMID 16901965, 19081562]; AKR1C3 [PMID 16901965, 19010312, 20036328]; AQP7 [PMID 11972053, 32406909]; AQP9 [PMID 11972053, 19341753, 32406909]; AS3MT [PMID 28537708, 32406909]; BMP15 [PMID 16901965, 22366471]; BMP2 [PMID 16901965, 23313114]; CGA [PMID 16901965, 19501113, 20378682, 22451503]; CGB3 [PMID 8263139, 16901965, 18191855, 19368227, 20130263, 22429990 and 2 more]; CGB5 [PMID 8263139, 16901965, 18191855, 19368227, 20130263, 22429990 and 2 more]; CGB8 [PMID 8263139, 16901965, 18191855, 19368227, 20130263, 22429990 and 2 more]; COMT [PMID 15288375, 16901965]; CTSL [PMID 23968587, 32406909]; CYP19A1 [PMID 9435150, 16024248, 16030167, 16054388, 16569475, 16901965 and 4 more]; CYP1A1 [PMID 16901965, 31374317]; CYP2C19 [PMID 9714305, 16901965]; ESR1 [PMID 16061840, 16901965]; ESRRA [PMID 16901965, 20351196]; FGF8 [PMID 16901965]; FGF9 [PMID 16901965, 22798350]; FSHB [PMID 8263139, 16901965, 17028438, 18535249, 19081562, 19501113 and 12 more]; GDF9 [PMID 16901965, 22366471]; GSTO1 [PMID 16930657, 32406909]; HSD17B1 [PMID 16054388, 16901965, 18855374]; HSD17B12 [PMID 16166196, 16901965, 17280614, 17641292].
MYH10 has its state changed by HSD17B2 [PMID 16054388, 16901965]; HSD17B4 [PMID 16054388, 16901965]; HSD17B7 [PMID 16054388, 16901965]; IGF1 [PMID 16901965, 17656051, 19081562, 21239528, 21315524, 22798350 and 2 more]; IGF2 [PMID 16901965, 24055520]; LHB [PMID 8263139, 16901965, 19394185, 23433069]; NAMPT [PMID 16901965, 23315983]; OGA; PNP [PMID 12928150, 19248796, 32406909]; PRL [PMID 2943108, 12650681, 16901965]; SLCO1B1 [PMID 16479312, 32406909]; SULT1E1 [PMID 16901965]; TGFB1 [PMID 16901965, 18635743]; TNF [PMID 16030167, 16901965].
MYH10 is affected by (-)-epigallocatechin 3-gallate [PMID 22079256]; 17beta-estradiol [PMID 16901965, 22574217]; 2,2',4,4'-Tetrabromodiphenyl ether [PMID 31675489]; 2,4,6-tribromophenol [PMID 31675489]; 2-methylcholine [PMID 21179406]; Arsenic [PMID 25304211]; Arsenic Trioxide [PMID 20458559, 26238599]; Bisphenol B [PMID 34186270]; Copper [PMID 20971185]; Cuprizon [PMID 34122009]; Dasatinib [PMID 20579391]; Delta(9)-tetrahydrocannabinol [PMID 16597638]; FR900359 [PMID 37730182]; N(alpha)-methyl-L-tryptophan [PMID 31054353]; Nor-9-carboxy-delta9-THC [PMID 30521419]; aflatoxin B1 [PMID 27153756]; all-trans-retinoic acid [PMID 33167477]; aristolochic acid A [PMID 33212167]; arsenite(3-) [PMID 32406909]; atrazine [PMID 22378314]; benzo[a]pyrene [PMID 17942131, 20106945, 21632981, 27901495, 30453624]; bisphenol A [PMID 21786754, 30903817, 37567409]; bisphenol F [PMID 31601247]; cadmium atom [PMID 23369406]; caffeine [PMID 35688186].
MYH10 is affected by chloropicrin [PMID 26352163]; cisplatin [PMID 19561079, 27392435, 30871063]; clozapine [PMID 34122009]; cobalt dichloride [PMID 19320972]; copper(II) sulfate [PMID 19549813]; coumarin [PMID 35688186]; cyclosporin A [PMID 17942131, 19770486, 20106945, 25562108]; diazinon [PMID 22964155]; dicrotophos [PMID 28302478]; diethylstilbestrol [PMID 16901965]; doxorubicin [PMID 29385562]; enzyme inhibitor [PMID 23301498]; fulvestrant [PMID 16901965, 31601247]; genistein [PMID 20884965]; hydrogen peroxide [PMID 28343997]; irinotecan [PMID 18927307]; ivermectin [PMID 32959892]; mercury dichloride [PMID 37172713]; nickel atom [PMID 24768652, 25583101]; nickel sulfate [PMID 16780908]; nifedipine [PMID 20530298]; pirinixic acid [PMID 19710929]; potassium chromate [PMID 22079256]; progesterone [PMID 21795739]; ribonucleotide.
MYH10 is affected by simvastatin [PMID 16005304]; sodium arsenite [PMID 29361514, 31170414, 34032870]; sulindac sulfide [PMID 12734198]; sunitinib [PMID 31533062]; tamoxifen [PMID 16901965]; thapsigargin [PMID 22378314]; tunicamycin [PMID 22378314]; valproic acid [PMID 17292431, 17963808, 25979313, 29154799]; vorinostat [PMID 27188386].
MYH10 is in a complex with G3BP1.